NAD(+) biosynthesis in Desulfotalea psychrophila (strain LSv54 / DSM 12343)

Class: Cofactor biosynthesis

Sub-pathway: deamido-NAD(+) from nicotinate D-ribonucleotide
Step 1 of 1: Probable nicotinate-nucleotide adenylyltransferase, gene nadD (DP2587), UniProt Q6AK10, EC 2.7.7.18
  nicotinate beta-D-ribonucleotide + ATP + H(+) = deamido-NAD(+) + diphosphate [RHEA:22860]
  Evidence for the pathway: by sequence model
